Curated chemical-gene interactions, Comparative Toxicogenomics Database
Organism: Homo sapiens

The compound results in decreased expression of mRNA:
- S100A4 (PMID 35724704)

The compound results in decreased expression of protein:
- S100A4 (PMID 35724704)

Interactions in context:
- S100A4 protein results in increased susceptibility to the compound (PMID 35724704)

Effects on cell and tissue processes:
- the compound results in decreased cell chemotaxis, in HCT116 Cells (PMID 35724704)
- the compound results in decreased cell migration, in HCT116 Cells (PMID 35724704)
- the compound results in decreased cellular metabolic process, in HCT116 Cells (PMID 35724704)
- the compound results in decreased cellular metabolic process, in Colon, Cell Line, Tumor (PMID 35724704)
- TP53 protein affects the reaction [the compound results in decreased cellular metabolic process], in HCT116 Cells (PMID 35724704)
- the compound results in increased release from viral latency (PMID 26225771)
- (+)-JQ1 compound promotes the reaction [the compound results in increased release from viral latency] (PMID 26225771)
- the compound results in decreased viral process, in T-Lymphocytes, Cells, Cultured (PMID 26225771)

Compound: 3-ingenyl angelate (MeSH C486592)
